Methoxypromazine maleate
KEGG drug D02605

[Properties]
- Formula: C18H22N2OS. C4H4O4
- Exact mass: 430.1562
- Mol weight: 430.52

[Efficacy]
- Antipsychotic, Dopamine D2 receptor antagonist

[Targets]
- DRD2

[Pathways of the targets]
- Neuroactive ligand-receptor interaction (hsa04080)
- Gap junction (hsa04540)

[Interactions]
- Drug interaction

[Class]
- Neuropsychiatric agent
- DG01478  Dopamine antagonist
- DG01474  Dopamine D2-receptor antagonist
- DG03200  Antipsychotic agent
- DG01905  Phenothiazine antipsychotics

[Classification]
- Drug groups > Neuropsychiatric agent > DG01478  Dopamine antagonist > DG01474  Dopamine D2-receptor antagonist
- Drug groups > Neuropsychiatric agent > DG03200  Antipsychotic agent > DG01905  Phenothiazine antipsychotics
- Target-based classification of drugs > G Protein-coupled receptors > Rhodopsin family > Dopamine > DRD2

[Comment]
- Phenothiazine derivative

[Cross-references]
- CAS: 3403-42-7
- PubChem: 17396775
- LigandBox: D02605
- J-GLOBAL: J220.159C
